DDX1 as a regulatory component of the Drosha microprocessor
Organism: Homo sapiens. WikiPathways WP2942.
Classified as: regulatory pathway

Posttranscriptional maturation is a critical step in microRNA (miRNA) biogenesis that determines mature miRNA levels. In addition to core components (Drosha and DGCR8 [DiGeorge syndrome critical region gene 8]) in the microprocessor, regulatory RNA-binding proteins may confer the specificity for recruiting and processing of individual primary miRNAs (pri-miRNAs). Here, we identify DDX1 as a regulatory protein that promotes the expression of a subset of miRNAs, including five members in the microRNA-200 (miR-200) family and four miRNAs in an eight-miRNA signature of a mesenchymal ovarian cancer subtype. A majority of DDX1-dependent miRNAs are induced after DNA damage. This induction is facilitated by the ataxia telangiectasia mutated (ATM)-mediated phosphorylation of DDX1. Inhibiting DDX1 promotes ovarian tumor growth and metastasis in a syngeneic mouse model. Analysis of The Cancer Genome Atlas (TCGA) reveals that low DDX1 levels are associated with poor clinical outcome in patients with serous ovarian cancer. These findings suggest that DDX1 is a key modulator in miRNA maturation and ovarian tumor suppression.

This pathway is based on the graphical abstract from Han et al00660-3).

Proteins on this pathway have targeted assays available via the CPTAC Assay Portal.

Interactions:
- Oncogenic stress leads to DNA damage (dashed line)
- DDX1 leads to DDX1 {P at Ser671, P at Ser377} (catalysed by ATM)
- DDX1 {P at Ser671, P at Ser377} leads to DGCR8:DROSHA:DDX1 {P at Ser671, P at Ser377} complex
- pri-miRNA leads to pre-miRNA (promoted by DGCR8:DROSHA:DDX1 {P at Ser671, P at Ser377} complex)
- pre-miRNA inhibits Epithelial-Mesenchymal Transition (EMT) and Metastasis (dashed line)

Genes and proteins (7): ATM, DDX1, NBN, DGCR8, MRE11, RAD50, DROSHA

Diagram labels: Enhanced processing of DDX1-dependent miRNAs
References:
- Han C et al. (2014) The RNA-binding protein DDX1 promotes primary microRNA maturation and inhibits ovarian tumor progression. Cell Rep. PMID 25176654